Organism: Homo sapiens
EC: 2.1.1.114; 2.1.1.222; 2.1.1.64

Reactions catalysed:
S-Adenosylmethionine + 3-Hexaprenyl-4,5-Dihydroxybenzoic acid => S-Adenosylhomocysteine + 3-Hexaprenyl-4-hydroxy-5-methoxybenzoic acid
2-Hexaprenyl-3-methyl-5-hydroxy-6-methoxy-1,4-benzoquinone + S-Adenosylmethionine => Ubiquinone-6 + S-Adenosylhomocysteine

Enzyme or complex: Hexaprenyldihydroxybenzoate methyltransferase, mitochondrial (COQ3, UniProt Q9NZJ6)